Pathway: L-fucose degradation
Organism: Escherichia coli O139:H28 (strain E24377A / ETEC)

Class: Carbohydrate degradation

Sub-pathway: L-lactaldehyde and glycerone phosphate from L-fucose
Step 1 of 3: L-fucose isomerase, gene fucI (EcE24377A_3107), UniProt A7ZQP6, EC 5.3.1.25
  L-fucose = L-fuculose [RHEA:17233]
  Cofactors: Mn(2+)
  Location: Cytoplasm
  Function: Converts the aldose L-fucose into the corresponding ketose L-fuculose.
  Evidence for the pathway: by sequence model
